Text mining of the figure suggests these Homo sapiens genes: PHF1

Caption: The Regulatory Mechanism of Pi Uptake and Root-to-Shoot Pi Translocation through PHT1s and PHO1 by PHO2.PHO2 localizes to the and Golgi and suppresses Pi uptake and xylem loading of Pi by mediating the protein degradation of PHT1s and PHO1, which takes place in the outer cell layer and stele of roots, respectively. To simplify the illustration, these two activities are drawn in the same cell. The pathway indicated by the dashed line requires further evidence. See text for more details. MVB, multivesicular body.
Paper: Identification of Downstream Components of Ubiquitin-Conjugating Enzyme PHOSPHATE2 by Quantitative Membrane Proteomics in Arabidopsis Roots. Teng-Kuei Huang, et al. Plant Cell. 2013 Oct;25(10):4044-4060. PMC3877800, F9
Pathway figure: Identification of Downstream Components of Ubiquitin-Conjugating Enzyme PHOSPHATE2 by Quantitative Membrane Proteomics in Arabidopsis Roots
